ilvbl (ZFIN:ZDB-GENE-040426-1623)
GO-CAM causal activity model. Organism: Danio rerio.

Annotated activities:
- hacl2 acts causally upstream of or within embryonic cranial skeleton morphogenesis [mutant phenotype: PMID 25533962]